Pathway: 7-cyano-7-deazaguanine biosynthesis
Organism: Shewanella denitrificans (strain OS217 / ATCC BAA-1090 / DSM 15013)

Class: Purine metabolism

Member: 7-cyano-7-deazaguanine synthase, gene queC (Sden_2015), UniProt Q12MM8, EC 6.3.4.20
  7-carboxy-7-carbaguanine + NH4(+) + 2 ATP => 7-cyano-7-carbaguanine + 2 AMP + 2 diphosphate + 2 H(+) [RHEA:27982]
  7-carboxy-7-carbaguanine + ATP + H(+) => 7-carboxyadenylyl-7-carbaguanine + diphosphate [RHEA:85175]
  7-carboxyadenylyl-7-carbaguanine + NH4(+) => 7-amido-7-carbaguanine + AMP + 2 H(+) [RHEA:85179]
  7-amido-7-carbaguanine + ATP => 7-iminomethyladenylyl-7-carbaguanine + diphosphate [RHEA:85183]
  7-iminomethyladenylyl-7-carbaguanine => 7-cyano-7-carbaguanine + AMP + H(+) [RHEA:85187]
  Cofactors: Zn(2+)
  Evidence for the pathway: by sequence model
